Cyanidin 3-O-galactoside (cpd05553) in ModelSEED biochemistry

formula C21H20O11, charge 0, mass 447.0; SMILES [O-]c1cc(O)cc2[o+]c(-c3ccc(O)c(O)c3)c(O[C@@H]3O[C@H](CO)[C@H](O)[C@H](O)[C@H]3O)cc12; InChIKey RKWHWFONKJEUEF-WVXKDWSHSA-N

Synonyms: 2-(3,4-dihydroxyphenyl)-3-(beta-D-galactopyranosyloxy)chromenium-5,7-diolate; Cyanidin 3-O-beta-D-galactoside; cyanidin 3-O-beta-D-galactose; cyanidin 3-O-beta-D-galactoside; cyanidin-3-O-beta-D-galactoside

KEGG C08647; MetaCyc CPD-14998; ChEBI 77935

Formed in:
- UDP-galactose + IdB 1027 <=> UDP + Cyanidin 3-O-galactoside (rxn40097, EC 2.4.1.294)
- IdB 1027 + UDP-D-galactopyranose <=> UDP + Cyanidin 3-O-galactoside (rxn44151, EC 2.4.1.294)
- UDP-D-galactopyranose + cyanidin => UDP + Cyanidin 3-O-galactoside (rxn50410)
Consumed in:
- UDP-xylose + Cyanidin 3-O-galactoside <=> UDP + H+ + Cyanidin 3-O-(beta-D-xylosyl-(1->2)-beta-D-galactoside) (rxn40106, EC 2.4.2.50)
- UDP-xylose + Cyanidin 3-O-galactoside <=> UDP + H+ + cyanidin 3-O-(beta-D-xylosyl-(1->2)-beta-D-galactoside) (rxn44943, EC 2.4.2.50)
- UDP-xylose + Cyanidin 3-O-galactoside <=> UDP + H+ + cyanidin 3-O-[beta-D-xylosyl-(1->2)-beta-D-galactoside] (rxn50391)